Disease: Mitochondrial myopathy and ataxia
KEGG disease H02704
Category: Nervous system disease

Mitochondrial myopathy and ataxia (MMYAT) is a rare disease characterized by early-onset myopathy and cerebellar ataxia. It has been reported that mutations in MSTO1 cause this disease. MSTO1 is a soluble cytoplasmic protein that regulates mitochondrial dynamics by promoting mitochondrial fusion.

Genes
* MSTO1 (misato mitochondrial distribution and morphology regulator 1)

Classification
* Human diseases in ICD-11 classification > 08 Diseases of the nervous system > Diseases of neuromuscular junction or muscle > Primary disorders of muscles > 8C73  Mitochondrial myopathies

Cross-references
* ICD-11: 8C73.Y
* OMIM: 617675

References
* Donkervoort S et al. MSTO1 mutations cause mtDNA depletion, manifesting as muscular dystrophy with cerebellar involvement. Acta Neuropathol 138:1013-1031 (2019) doi:10.1007/s00401-019-02059-z
* Gal A et al. MSTO1 is a cytoplasmic pro-mitochondrial fusion protein, whose mutation induces myopathy and ataxia in humans. EMBO Mol Med 9:967-984 (2017) doi:10.15252/emmm.201607058
* Liu L et al. Case Report: Evidences of myasthenia and cerebellar atrophy in a chinese patient with novel compound heterozygous MSTO1 variants. Front Genet 13:947886 (2022) doi:10.3389/fgene.2022.947886
